ATP5O: innate immunity interactions
Curated in InnateDB. Organism: Homo sapiens.

- ADRB2 interacts with ATP5O (physical association). coimmunoprecipitation, epithelial cell, embryonic kidney cell line, PMID 23798571
- ATP5O interacts with CCDC136 (physical association). two hybrid, PMID 25416956
- ATP5O interacts with CDK2 (physical association). coimmunoprecipitation, embryonic stem cell line, PMID 21319273; affinity chromatography technology, PMID 21319273
- ATP5O interacts with CEP70 (physical association). two hybrid, PMID 25416956
- ATP5O interacts with HMBOX1 (physical association). two hybrid, PMID 25416956
- ATP5O interacts with KRT13 (physical association). two hybrid, PMID 25416956
- ATP5O interacts with KRT15 (physical association). two hybrid, PMID 25416956
- ATP5O interacts with MIPOL1 (physical association). two hybrid, PMID 25416956
- ATP5O interacts with NDC80 (physical association). two hybrid, PMID 25416956
- ATP5O interacts with NT5C2 (physical association). two hybrid, PMID 25416956
- ATP5O interacts with PNMA1 (physical association). two hybrid, PMID 25416956
- ATP5O interacts with TFIP11 (physical association). two hybrid, PMID 25416956
- ATP5O interacts with TRIP6 (physical association). two hybrid, PMID 25416956
- ATP5O interacts with USHBP1 (physical association). two hybrid, PMID 25416956
- RNF2 interacts with ATP5O (physical association). coimmunoprecipitation, epithelial cell, prostate gland, PMID 24457600
- SUZ12 interacts with ATP5O (physical association). anti bait coimmunoprecipitation, epithelial cell, prostate gland, PMID 24457600